Relations of Homo sapiens FAM85A in Comparative Toxicogenomics Database, through Pathway Commons

FAM85A is affected by N-methyl-4-phenylpyridinium [PMID 24810058]; bisphenol A [PMID 27685785]; methyl methanesulfonate [PMID 23649840]; methylmercury chloride [PMID 23179753]; thimerosal [PMID 27188386].